# LHX8 (LIM homeobox 8)

Organism: Homo sapiens
Source: CollecTRI
Content: signed transcription factor to target gene interactions collected from curated and text-mined resources

Activated targets (5):
- BMP4 (bone morphogenetic protein 4): GEREDB; PMID 12703558
- GSC (goosecoid homeobox): GEREDB; PMID 12703558
- LHX6 (LIM homeobox 6): GEREDB; PMID 12703558
- MSX1 (msh homeobox 1): GEREDB; PMID 12703558
- MSX2 (msh homeobox 2): GEREDB; PMID 12703558

Targets with no sign in the literature, counted as activated by default (7):
- DUSP1 (dual specificity phosphatase 1): ExTRI; PMID 20858750
- BRAF (B-Raf proto-oncogene, serine/threonine kinase): ExTRI; PMID 23998804
- SCNN1A (sodium channel epithelial 1 subunit alpha): ExTRI; PMID 22406554
- AKT1 (AKT serine/threonine kinase 1): ExTRI; PMID 21068199
- PKLR (pyruvate kinase L/R): ExTRI; PMID 23530060
- IL2RA (interleukin 2 receptor subunit alpha): ExTRI; PMID 3139753
- BDNF (brain derived neurotrophic factor): ExTRI; PMID 22081998
